Branched-chain-amino-acid aminotransferase, cytosolic (BCAT1, UniProt P54687)

Organism: Homo sapiens
Cofactors: Pyridoxal
EC: 2.6.1.42

Reactions catalysed
L-Leucine + Oxoglutaric acid => Ketoleucine + L-Glutamic acid
L-Valine + Oxoglutaric acid => α-Ketoisovaleric acid + L-Glutamic acid
L-Isoleucine + Oxoglutaric acid => 3-Methyl-2-oxovaleric acid + L-Glutamic acid

Function
Catalyzes the first reaction in the catabolism of the essential branched chain amino acids leucine, isoleucine, and valine.